YCK2 (SGD:S000005098)
Organism: Saccharomyces cerevisiae S288C
Type: Gene Ontology causal activity model

Annotated activities:
- YCK2 acts in glucose mediated signaling pathway [PMID 27630263]
- YCK2 acts causally upstream of or within cellular bud site selection [PMID 10198058]
- YCK2 acts in response to glucose [PMID 14755054]
- YCK2 acts in cell morphogenesis [PMID 8474447]
- YCK2 acts in positive regulation of ubiquitin-dependent endocytosis [PMID 9548714]
- YCK2 has protein kinase activity [PMID 16319894]
- YCK2 has protein serine/threonine kinase activity [PMID 8474447]
Other statements:
- YCK2 (located in cell periphery) [PMID 26928762]
- YCK2 (located in cellular bud neck) [PMID 10198058]
- YCK2 (located in mating projection) [PMID 10198058]
- YCK2 (located in plasma membrane) [PMID 12469340]